# Cytochrome P450 4F8 (CYP4F8, UniProt P98187)

Organism: Homo sapiens
Cofactors: Heme
EC: 1.14.14.1

## Reactions catalysed
Arachidonic acid + Oxygen => 20-Hydroxyeicosatetraenoic acid + Water

## Function
Hydroxylates arachidonic acid (20:4n-6) to (18R)-hydroxyarachidonate. Shows little activity against prostaglandin (PG) D2, PGE1, PGE2, PGF2alpha, and leukotriene B4. Catalyzes omega-2 and omega-3-hydroxylation of PGH1 and PGH2. Catalyzes epoxidation of 4,7,10,13,16,19-(Z)-docosahexaenoic acid (22:6n-3) and 7,10,13,16,19-(Z)-docosapentaenoic acid (22:5n-3) and omega-3-hydroxylation of 4,7,10,13,16-(Z)-docosapentaenoic acid (22:5n-6). Catalyzes hydroxylation of PGI2 and carbaprostacyclin.